# Phenytoin (JP19/USP/INN)
KEGG drug D00512
Also called: Dilantin (TN)

Properties
- Formula: C15H12N2O2
- Exact mass: 252.0899
- Mol weight: 252.27

Efficacy
- Antiepileptic

Targets
- SCN1A
- SCN2A
- SCN3A
- SCN4A
- SCN5A
- SCN8A
- SCN9A
- SCN10A
- SCN11A

Pathways of the targets
- Dopaminergic synapse (hsa04728)

Metabolism
- Enzyme: CYP2C9; CYP2C19

Interactions
- CYP induction: CYP3A, CYP2B6
- Transporter induction: ABCB1

Class
- Neuropsychiatric agent
- DG03199  Antiepileptic agent
- DG02031  Hydantoin antiepileptic
- Metabolizing enzyme substrate
- DG01642  CYP2C9 substrate
- DG01639  CYP2C19 substrate
- Metabolizing enzyme inducer
- DG02891  CYP2B6 inducer
- DG02853  CYP3A/CYP3A4 inducer
- Transporter inducer
- DG01893  ABCB1 inducer

Classification
- Anatomical Therapeutic Chemical (ATC) classification > N NERVOUS SYSTEM > N03 ANTIEPILEPTICS > N03A ANTIEPILEPTICS > N03AB Hydantoin derivatives > N03AB02 Phenytoin
- USP drug classification > Anticonvulsants > Sodium Channel Agents > Phenytoin
- Therapeutic category of drugs in Japan > 1  Agents affecting nervous system and sensory organs > 11  Agents affecting central nervous system > 113  Antiepileptics > 1132  Hydantoins
- Drug groups > Neuropsychiatric agent > DG03199  Antiepileptic agent > DG02031  Hydantoin antiepileptic > DG00846  Phenytoin
- Drug groups > Metabolizing enzyme substrate > DG01642  CYP2C9 substrate > DG00846  Phenytoin
- Drug groups > Metabolizing enzyme substrate > DG01639  CYP2C19 substrate > DG00846  Phenytoin
- Drug groups > Metabolizing enzyme inducer > DG02891  CYP2B6 inducer > DG00846  Phenytoin
- Drug groups > Metabolizing enzyme inducer > DG02853  CYP3A/CYP3A4 inducer > DG00846  Phenytoin
- Drug groups > Transporter inducer > DG01893  ABCB1 inducer > DG00846  Phenytoin
- Drug classes > Neuropsychiatric agent > DG03199  Antiepileptic agent
- Target-based classification of drugs > Ion channels > Voltage-gated ion channels > Sodium channels > SCN1A
- Target-based classification of drugs > Ion channels > Voltage-gated ion channels > Sodium channels > SCN2A
- Target-based classification of drugs > Ion channels > Voltage-gated ion channels > Sodium channels > SCN3A
- Target-based classification of drugs > Ion channels > Voltage-gated ion channels > Sodium channels > SCN4A
- Target-based classification of drugs > Ion channels > Voltage-gated ion channels > Sodium channels > SCN5A
- Target-based classification of drugs > Ion channels > Voltage-gated ion channels > Sodium channels > SCN8A
- Target-based classification of drugs > Ion channels > Voltage-gated ion channels > Sodium channels > SCN9A
- Target-based classification of drugs > Ion channels > Voltage-gated ion channels > Sodium channels > SCN10A
- Target-based classification of drugs > Ion channels > Voltage-gated ion channels > Sodium channels > SCN11A
- Drugs listed in the Japanese Pharmacopoeia > Chemicals
- Drug metabolizing enzymes and transporters [br08309.html] > Drug metabolizing enzymes
- Drug metabolizing enzymes and transporters [br08309.html] > Drug transporters
- Pharmacogenomic biomarkers [br08341.html] > Polymorphisms and mutations affecting drug response
- Prodrugs [br08324.html]

Comment
- Hydantoin derivative
- Same as: C07443
- Therapeutic category: 1132
- ATC code: N03AB02
- Chemical structure group: DG00846
- Product (DG00846): D00512<JP/US> D02103<JP/US>
- Product (mixture): D07583<JP>

Cross-references
- CAS: 57-41-0
- PubChem: 7847578
- ChEBI: 8107
- LigandBox: D00512
- J-GLOBAL: J2.325F
